2-O-(alpha-D-Glucopyranosyl)-D-glycerate (cpd21037) in ModelSEED biochemistry

formula C9H15O9, charge -1, mass 268.0; SMILES O=C([O-])[C@@H](CO)O[C@H]1O[C@H](CO)[C@@H](O)[C@H](O)[C@H]1O; InChIKey DDXCFDOPXBPUJC-CECBSOHTSA-M

Synonyms: (2R)-2-(alpha-D-glucopyranosyloxy)-3-hydroxypropanoate; (2R)-2-O-(alpha-D-glucopyranosyl)-glycerate; (R)-2-(alpha-D-Glucopyranosyloxy)-3-hydroxypropanoate; (R)-2-(alpha-D-glucopyranosyloxy)-3-hydroxypropanoate; (R)-2-O-alpha-D-glucopyranosyl glycerate; 2-(alpha-D-glucopyranosyl)-D-glycerate; O-alpha-D-glucopyranosyl-(1->2)-D-glycerate

KEGG C19792; MetaCyc CPD-9190; ChEBI 62510

Formed in:
- H2O + 2-O-(alpha-D-Glucopyranosyl)-3-phospho-D-glycerate => Phosphate + 2-O-(alpha-D-Glucopyranosyl)-D-glycerate (rxn16507, EC 3.1.3.85)
- Glycerate + ADPglucose <=> ADP + H+ + 2-O-(alpha-D-Glucopyranosyl)-D-glycerate (rxn16508, EC 2.4.1.268)
- Glycerate + GDP-glucose <=> GDP + H+ + 2-O-(alpha-D-Glucopyranosyl)-D-glycerate (rxn46698)
Consumed in:
- GDP-mannose + 2-O-(alpha-D-Glucopyranosyl)-D-glycerate <=> GDP + H+ + 2-[2-O-(alpha-D-mannopyranosyl)-alpha-D-glucopyranosyl]-D-glycerate (rxn22341)
- Phosphate + 2-O-(alpha-D-Glucopyranosyl)-D-glycerate <=> Glucose-1-phosphate + Glycerate (rxn40579, EC 2.4.1.352)
- H2O + 2-O-(alpha-D-Glucopyranosyl)-D-glycerate <=> D-Glucose + Glycerate (rxn44954, EC 3.2.1.au)